Regulator: Polycomb repressive complex 2
Type: complex
Organism: Homo sapiens
Identifier: SIGNOR-C130
Members: EED, RBBP4, SUZ12, EZH2, AEBP2

Targets:
- Polycomb repressive complex 2 (complex) down-regulates Differentiation (phenotype) (indirect). PMID 21248841
- Polycomb repressive complex 2 (complex) down-regulates Epigenetic_regulation (phenotype) (indirect). PMID 22303254
- Polycomb repressive complex 2 (complex) down-regulates the activity of KDM5B. PMID 35217626
- Polycomb repressive complex 2 (complex) up-regulates the activity of H3C1 by methylation at Lys28. PMID 24987060
- Polycomb repressive complex 2 (complex) up-regulates the activity of Histone H3 (protein family) by methylation. PMID 24987060
- Polycomb repressive complex 2 (complex) represses the expression of CDKN2A by transcriptional regulation. PMID 22469984
- Polycomb repressive complex 2 (complex) represses the expression of CDKN2A by transcriptional regulation. PMID 22469984
- Polycomb repressive complex 2 (complex) represses the expression of HOXA9 by transcriptional regulation (indirect). PMID 20565746
- Polycomb repressive complex 2 (complex) represses the expression of PAX7 by transcriptional regulation. PMID 20887952